# HAS2-HAS3

Organism: Homo sapiens
Source: CORUM
Purification: affinity technology
Reference: PMID 25795779

Subunits (2):
- HAS2 (hyaluronan synthase 2): Hyaluronan synthase 2
- HAS3 (hyaluronan synthase 3): Hyaluronan synthase 3

Functions: hyaluronan synthase activity
